# trissin receptor
KEGG ortholog K22792
Symbol: TrissinR

## Functional classification
* KEGG Orthology (KO) > Brite Hierarchies > Protein families: signaling and cellular processes > G protein-coupled receptors
* G protein-coupled receptors > Rhodopsin family > Others > Trissin

## Genes in model organisms
* Drosophila melanogaster (fruit fly): TrissinR
* Caenorhabditis elegans (nematode): npr-20, npr-21

## References
* Ida T et al. Identification of the endogenous cysteine-rich peptide trissin, a ligand for an orphan G protein-coupled receptor in Drosophila. Biochem Biophys Res Commun 414:44-8 (2011) PMID:21939639
